Reaction: 3-Phenyl-1-propanol + 3,4-dimethoxybenzaldehyde = 3-phenylpropanal + (3,4-dimethoxyphenyl)methanol
Mass and charge balanced.
Compounds:
- 3-Phenyl-1-propanol (MNXM117609; chebi:88817), C9H12O, charge 0, SMILES OCCCC1=CC=CC=C1
- 3,4-dimethoxybenzaldehyde (MNXM2607; chebi:17098), C9H10O3, charge 0, SMILES COC1=C(OC)C=C(C=O)C=C1
- 3-phenylpropanal (MNXM117611; chebi:39940), C9H10O, charge 0, SMILES O=CCCC1=CC=CC=C1
- (3,4-dimethoxyphenyl)methanol (MNXM730489; chebi:62150), C9H12O3, charge 0, SMILES COC1=C(OC)C=C(CO)C=C1

The same reaction in each source database:
- SABIO-RK: Veratryl alcohol + 3-Phenylpropionaldehyde = Veratraldehyde + 3-Phenyl-1-propanol

Names: alcohol dehydrogenase (nicotinoprotein)
EC numbers: 1.1.99.36 (alcohol dehydrogenase (nicotinoprotein))
Source identifiers: SABIO-RK 14282
MetaNetX MNXR172172
